OptFlux repository model iAP358: Purine metabolism
Organism: an organism that the file does not name
48 reactions.

1. deoD (deoD_1)
   guanosine + phosphate <-> guanine + D-ribose 1-phosphate  (cytoplasm)

2. deoD (deoD_3)
   deoxyguanosine + phosphate <-> guanine + D-ribose 1-phosphate  (cytoplasm)

3. deoD (deoD_2)
   inosine + phosphate <-> hypoxanthine + D-ribose 1-phosphate  (cytoplasm)

4. deoD (deoD_5)
   xanthosine + phosphate <-> xanthine + D-ribose 1-phosphate  (cytoplasm)

5. deoD (deoD_4)
   deoxyinosine + phosphate <-> hypoxanthine + D-ribose 1-phosphate  (cytoplasm)

6. hprT (hprT_1)
   IMP + diphosphate <-> 5-phospho-alpha-D-ribose 1-diphosphate + hypoxanthine  (cytoplasm)

7. hpt (hpt_1)
   IMP + diphosphate <-> 5-phospho-alpha-D-ribose 1-diphosphate + hypoxanthine  (cytoplasm)

8. apt (apt_1)
   5-phospho-alpha-D-ribose 1-diphosphate + adenine <-> AMP + diphosphate  (cytoplasm)

9. hprT (hprT_2)
   GMP + diphosphate <-> 5-phospho-alpha-D-ribose 1-diphosphate + guanine  (cytoplasm)

10. hpt (hpt_2)
   GMP + diphosphate <-> 5-phospho-alpha-D-ribose 1-diphosphate + guanine  (cytoplasm)

11. purF (purF_1)
   5-phospho-alpha-D-ribose 1-diphosphate + L-glutamine + H2O -> 5-phospho-beta-D-ribosylamine + L-glutamate + diphosphate  (cytoplasm)

12. purD (purD_1)
   ATP + 5-phospho-beta-D-ribosylamine + glycine <-> ADP + 5'-phosphoribosylglycinamide + phosphate  (cytoplasm)

13. purN (purN_1)
   10-formyltetrahydrofolate + 5'-phosphoribosylglycinamide -> 5'-phosphoribosylformylglycinamide + tetrahydrofolate  (cytoplasm)

14. purL (purL_1)
   ATP + L-glutamine + 5'-phosphoribosylformylglycinamide + H2O -> ADP + 5'-phosphoribosylformylglycinamidine + L-glutamate + phosphate  (cytoplasm)

15. purM (purM_1)
   ATP + 5'-phosphoribosylformylglycinamidine -> 1-(5-phosphoribosyl)-5-aminoimidazole + ADP + phosphate  (cytoplasm)

16. purE (purE_1)
   CO2 + 1-(5-phosphoribosyl)-5-aminoimidazole <-> 1-(5-phosphoribosyl)-5-amino-4-imidazolecarboxylate  (cytoplasm)

17. purK (purK_1)
   CO2 + 1-(5-phosphoribosyl)-5-aminoimidazole <-> 1-(5-phosphoribosyl)-5-amino-4-imidazolecarboxylate  (cytoplasm)

18. purC (purC_1)
   ATP + 1-(5-phosphoribosyl)-5-amino-4-imidazolecarboxylate + L-aspartate <-> ADP + 1-(5-phosphoribosyl)-4-(N-succino-carboxamide)- 5-aminoimidazole + phosphate  (cytoplasm)

19. purB (purB_1)
   1-(5-phosphoribosyl)-4-(N-succino-carboxamide)- 5-aminoimidazole <-> AICAR + fumarate  (cytoplasm)

20. purH (purH_1)
   AICAR + 10-formyltetrahydrofolate -> tetrahydrofolate + 5-formamido-1-(5-phospho-D-ribosyl)imidazole-4-carboxamide  (cytoplasm)

21. purH (purH_2)
   5-formamido-1-(5-phospho-D-ribosyl)imidazole-4-carboxamide <-> H2O + IMP  (cytoplasm)

22. guaB (guaB_1)
   H2O + IMP + NAD(+) -> H(+) + NADH + XMP  (cytoplasm)

23. guaA (guaA_1)
   ATP + L-glutamine + H2O + XMP -> GMP + AMP + L-glutamate + diphosphate  (cytoplasm)

24. gmk (gmk_1)
   ATP + GMP <-> ADP + GDP  (cytoplasm)

25. guaC (guaC_1)
   NADPH + GMP -> H(+) + NADP(+) + IMP + NH3  (cytoplasm)

26. purA (purA_1)
   L-aspartate + IMP + GTP <-> adenylosuccinate + GDP + phosphate  (cytoplasm)

27. purB (purB_2)
   adenylosuccinate <-> AMP + fumarate  (cytoplasm)

28. xpt (xpt_1)
   5-phospho-alpha-D-ribose 1-diphosphate + xanthine <-> XMP + diphosphate  (cytoplasm)

29. purQ (purQ_1)
   ATP + L-glutamine + 5'-phosphoribosylformylglycinamide + H2O -> ADP + 5'-phosphoribosylformylglycinamidine + L-glutamate + phosphate  (cytoplasm)

30. dukA (dukA_1)
   ATP + deoxyguanosine -> ADP + dGMP  (cytoplasm)

31. gmk (gmk_2)
   ATP + dGMP <-> ADP + dGDP  (cytoplasm)

32. GDPk (GDPk_2)
   ATP + dGDP <-> ADP + dGTP  (cytoplasm)

33. dukA (dukA_2)
   deoxyadenosine + ATP -> dAMP + ADP  (cytoplasm)

34. adk (adk_2)
   ATP + dAMP <-> ADP + dADP  (cytoplasm)

35. ADPk (ADPk_2)
   ATP + dADP <-> ADP + dATP  (cytoplasm)

36. nrdF (nrdF_1)
   ADP + reduced thioredoxin -> H2O + dADP + oxidized thioredoxin  (cytoplasm)

37. nrdF (nrdF_2)
   reduced thioredoxin + GDP -> H2O + dGDP + oxidized thioredoxin  (cytoplasm)

38. add (add_2)
   deoxyadenosine + H2O -> deoxyinosine + NH3  (cytoplasm)

39. add (add_1)
   H2O + adenosine -> inosine + NH3  (cytoplasm)

40. adk (adk_1)
   ATP + AMP <-> 2 ADP  (cytoplasm)

41. nrdE (nrdE_1)
   ADP + reduced thioredoxin -> H2O + dADP + oxidized thioredoxin  (cytoplasm)

42. nrdE (nrdE_2)
   reduced thioredoxin + GDP -> H2O + dGDP + oxidized thioredoxin  (cytoplasm)

43. dukB (dukB_2)
   deoxyadenosine + ATP -> dAMP + ADP  (cytoplasm)

44. dukB (dukB_1)
   ATP + deoxyguanosine -> ADP + dGMP  (cytoplasm)

45. unk (unk_65)
   adenosine 3',5'-bisphosphate -> AMP + phosphate  (cytoplasm)

46. GDPk (GDPk_1)
   ATP + GDP <-> ADP + GTP  (cytoplasm)

47. nrdD (nrdD_1)
   ATP + reduced thioredoxin -> H2O + dATP + oxidized thioredoxin  (cytoplasm)

48. nrdD (nrdD_2)
   reduced thioredoxin + GTP -> H2O + oxidized thioredoxin + dGTP  (cytoplasm)